# Dalzanemdor (USAN/INN)
KEGG drug D12788

Properties:
- Formula: C27H43F3O2
- Exact mass: 456.3215
- Mol weight: 456.62

Efficacy:
- Dementia therapeutic agent, Neurodegenerative diseases agent, NMDA receptor modulator

Pathways of the targets:
- Neuroactive ligand-receptor interaction (hsa04080)
- Glutamatergic synapse (hsa04724)

Classification:
- Target-based classification of drugs > Ion channels > Ligand-gated ion channels > Glutamate (ionotropic), NMDA > GRIN (NMDAR)

Comment:
- Treatment of cognitive impairment in neurodegenerative disorder

Cross-references:
- CAS: 1629853-48-0
- PubChem: 497621201
